Relations of Homo sapiens SNORD103C in Comparative Toxicogenomics Database, through Pathway Commons

SNORD103C is affected by Lactic Acid [PMID 30851411]; Resveratrol [PMID 26667767]; lipopolysaccharide [PMID 26667767].